# Ethyl vanillin (NF)
KEGG drug D01086

Properties
* Formula: C9H10O3
* Exact mass: 166.0630
* Mol weight: 166.17

Efficacy
* Pharmaceutic aid (flavor)

Cross-references
* CAS: 121-32-4
* PubChem: 7848149
* PDB-CCD: N36[PDBj]
* LigandBox: D01086
* NIKKAJI: J2.006K
